Candidate Homo sapiens genes, from OCR of the figure and alias matching: TGFB1, LAP, ACP2, PICALM, LAP3, PDON2, ITGA1, ITGA10, ITGA11, ITGA2, ITGA2B, ITGA3, ITGA4, ITGA5, ITGA6, ITGA7, ITGA8, ITGA9, ITGAD, ITGAE, ITGAL, ITGAM, ITGAV, ITGAX, ITGB1, ITGB2, ITGB3, ITGB4, ITGB5, ITGB6, ITGB7, ITGB8, ITGBL1, PLG, CTSA, CTSB, CTSC, CTSD, CTSE, CTSF, CTSG, CTSH, CTSK, CTSL, CTSO, CTSS, CTSV, CTSW, CTSZ, MMP2, MMP9

Caption: Putative mechanisms of transforming growth factor-β1 activation in the development of Peyronie’s disease. TGF-β1 is synthesized intracellularly in platelets, fibroblasts, and all leukocytes while bound being to LAP, then forms a complex with LTBP or LRRC, and is released extracellularly. Released latent TGF-β1 uses LTBP to the ECM to anchor LRRC molecules to the cell surface and maintain their inactivated state. Several factors, including integrins, thrombospondin 1, ROS, and several proteases (plasmin, cathepsin D, MMP-2, MMP-9), activate latent TGF-β1 by inducing LAP degradation, denaturation, or conformational changes. Expression of thrombospondin 1 is driven by the renin–angiotensin system. Activated TGF-β1 promotes fibrosis by further activating the TGF-β signaling pathway in macrophages and myofibroblasts. TGF-β1–transforming growth factor-β1; LAP–latency-associated polypeptide; LTBP–latent TGF-β-binding protein; LRRC–leucine-rich repeat containing; ECM–extracellular matrix; ROS–reactive oxygen species; MMP–matrix metalloproteinase
Paper: Molecular Mechanisms and Risk Factors Related to the Pathogenesis of Peyronie’s Disease. Yozo Mitsui, et al. Int J Mol Sci. 2023 Jun;24(12). PMC10299070, F2
Pathway figure: Putative mechanisms of transforming growth factorB1 activation in the development of Peyronie’s disease
